A KEGG ortholog group

## Reactions catalysed
- H. pylori KDO2-lipid A + H2O <=> 1-Dephospho-KDO2-lipid A + Orthophosphate (R12201)

## Pathways
- Lipopolysaccharide biosynthesis (map00540)
- Metabolic pathways (map01100)

## Modules
- KDO2-lipid A modification pathway (M00867)

## Functional classification
- KEGG Orthology (KO) > Brite Hierarchies > Protein families: metabolism > Lipopolysaccharide biosynthesis proteins
- Lipopolysaccharide biosynthesis proteins > Lipid A

This ortholog is lipid A 1-phosphatase.
KEGG ortholog K12977
Symbol: lpxE
EC: 3.1.3.-

## Cross-references
- COG: COG0671

## References
- Tran AX et al. The lipid A 1-phosphatase of Helicobacter pylori is required for resistance to the antimicrobial peptide polymyxin. J Bacteriol 188:4531-41 (2006) doi:10.1128/JB.00146-06
